Curated chemical-gene interactions, Comparative Toxicogenomics Database (part 4 of 4)
Organism: Rattus norvegicus

- [Ascorbic Acid co-treated with the compound] inhibits the reaction [Diethylhexyl Phthalate results in decreased negative regulation of establishment of Sertoli cell barrier], in Testis (PMID 29940330)
- [the compound co-treated with Selenium] affects negative regulation of NF-kappaB transcription factor activity, in Esophagus (PMID 22223226)
- the compound inhibits the reaction [[Cadmium Chloride results in increased abundance of Cadmium] which results in increased negative regulation of potassium:proton exchanging ATPase activity], in Testis, Epididymis (PMID 33604374)
- [the compound co-treated with Selenium] affects negative regulation of prostaglandin biosynthetic process, in Esophagus (PMID 22223226)
- the compound inhibits the reaction [acetamiprid results in increased nitric oxide biosynthetic process], in Leydig Cells (PMID 28395332)
- the compound inhibits the reaction [decamethrin results in increased nitric oxide biosynthetic process], in Brain (PMID 25439240)
- the compound inhibits the reaction [Doxorubicin results in increased ovarian follicle atresia], in Ovarian Follicle (PMID 32666839)
- the compound affects ovarian follicle development, in Ovarian Follicle (PMID 32666839)
- the compound inhibits the reaction [[Doxorubicin results in decreased ovarian follicle development] which results in decreased ovarian follicle endowment], in Ovarian Follicle (PMID 32666839)
- the compound inhibits the reaction [Doxorubicin results in decreased ovarian follicle endowment], in Ovarian Follicle (PMID 32666839)
- [the compound co-treated with Methomyl] affects palmitic acid metabolic process, in Urine (PMID 28425351)
- [[the compound co-treated with Methomyl] affects palmitic acid metabolic process] which results in increased abundance of Palmitic Acid, in Urine (PMID 28425351)
- [the compound co-treated with Methomyl] affects pantothenate metabolic process, in Urine (PMID 28425351)
- [[the compound co-treated with Methomyl] affects pantothenate metabolic process] which results in decreased abundance of Pantothenic Acid, in Urine (PMID 28425351)
- the compound inhibits the reaction [[Methomyl affects pentose metabolic process] which results in increased abundance of Ribitol], in Urine (PMID 28425351)
- the compound inhibits the reaction [Diazinon results in increased positive regulation of apoptotic process], in Aorta (PMID 27353299)
- the compound inhibits the reaction [phoxim results in increased positive regulation of hexokinase activity], in Liver (PMID 30090575)
- the compound inhibits the reaction [[Cadmium Chloride results in increased abundance of Cadmium] which results in increased positive regulation of necrotic cell death], in Testis, Seminiferous Tubules, Spermatogonia (PMID 33604374)
- [Ascorbic Acid co-treated with the compound] inhibits the reaction [mono-(2-ethylhexyl)phthalate results in increased positive regulation of p38MAPK cascade], in Sertoli Cells, Cells, Cultured (PMID 29940330)
- [Ascorbic Acid co-treated with the compound] inhibits the reaction [mono-(2-ethylhexyl)phthalate results in increased positive regulation of reactive oxygen species biosynthetic process], in Sertoli Cells, Cells, Cultured (PMID 29940330)
- the compound inhibits the reaction [Diazinon inhibits the reaction [Phenylephrine results in increased positive regulation of vasoconstriction]], in Aorta (PMID 24392635)
- the compound inhibits the reaction [Diazinon inhibits the reaction [Potassium Chloride results in increased positive regulation of vasoconstriction]], in Aorta (PMID 24392635)
- the compound inhibits the reaction [[Doxorubicin affects progesterone metabolic process] which results in decreased abundance of Progesterone], in Serum (PMID 32810592)
- the compound inhibits the reaction [[Methomyl affects proline metabolic process] which results in increased abundance of Proline], in Urine (PMID 28425351)
- the compound inhibits the reaction [Carbofuran results in decreased P-type sodium:potassium-exchanging transporter activity], in Brain (PMID 24865641)
- [Ascorbic Acid co-treated with the compound] inhibits the reaction [mono-(2-ethylhexyl)phthalate results in increased reactive oxygen species biosynthetic process], in Leydig Cells (PMID 29663635)
- the compound inhibits the reaction [Cadmium results in increased reactive oxygen species metabolic process], in Testis (PMID 15055539)
- the compound inhibits the reaction [[Paraquat affects reactive oxygen species metabolic process] which results in increased abundance of Reactive Oxygen Species], in Leydig Cells, Cells, Cultured, Intracellular Space (PMID 31610511)
- the compound inhibits the reaction [profenofos results in increased reactive oxygen species metabolic process], in PC12 Cells (PMID 23495063)
- the compound inhibits the reaction [tremortin results in increased reactive oxygen species metabolic process], in Cerebellum, Neurons, Cells, Cultured (PMID 23313729)
- the compound inhibits the reaction [[Xylenes affects reactive oxygen species metabolic process] which results in increased abundance of Reactive Oxygen Species], in Leydig Cells (PMID 33662507)
- the compound inhibits the reaction [Phenol results in increased regulation of blood pressure], in Cardiovascular System (PMID 20409856)
- the compound inhibits the reaction [Manganese affects regulation of cell size], in Astrocytes, Cells, Cultured (PMID 25817889)
- the compound inhibits the reaction [phoxim affects regulation of glycogen metabolic process], in Liver (PMID 30090575)
- the compound inhibits the reaction [phoxim affects regulation of glycogen metabolic process], in Muscle, Skeletal (PMID 30090575)
- the compound inhibits the reaction [[phoxim affects regulation of glycogen metabolic process] which results in decreased abundance of Glycogen], in Liver (PMID 30090575)
- the compound inhibits the reaction [[phoxim affects regulation of glycogen metabolic process] which results in decreased abundance of Glycogen], in Muscle, Skeletal (PMID 30090575)
- the compound affects regulation of metabolic process, in Tissues (PMID 28923436)
- [the compound affects regulation of metabolic process] which results in decreased abundance of 2,3-butylene glycol, in Serum (PMID 28923436)
- [the compound affects regulation of metabolic process] which results in decreased abundance of Cholesterol, in Serum (PMID 28923436)
- [the compound affects regulation of metabolic process] which results in decreased abundance of glyceric acid, in Serum (PMID 28923436)
- [the compound affects regulation of metabolic process] which results in decreased abundance of indole-3-lactic acid, in Serum (PMID 28923436)
- [the compound affects regulation of metabolic process] which results in decreased abundance of Methionine, in Serum (PMID 28923436)
- [the compound affects regulation of metabolic process] which results in decreased abundance of pelargonic acid, in Serum (PMID 28923436)
- [the compound affects regulation of metabolic process] which results in decreased abundance of threitol, in Serum (PMID 28923436)
- [the compound affects regulation of metabolic process] which results in decreased expression of ALB protein, in Serum (PMID 28923436)
- [the compound affects regulation of metabolic process] which results in increased abundance of 3-Hydroxybutyric Acid, in Serum (PMID 28923436)
- [the compound affects regulation of metabolic process] which results in increased abundance of alpha-Tocopherol, in Serum (PMID 28923436)
- [the compound affects regulation of metabolic process] which results in increased abundance of behenic acid, in Serum (PMID 28923436)
- [the compound affects regulation of metabolic process] which results in increased abundance of Bilirubin, in Serum (PMID 28923436)
- [the compound affects regulation of metabolic process] which results in increased abundance of fumaric acid, in Serum (PMID 28923436)
- [the compound affects regulation of metabolic process] which results in increased abundance of Linoleic Acid, in Serum (PMID 28923436)
- [the compound affects regulation of metabolic process] which results in increased abundance of N-methylalanine, in Serum (PMID 28923436)
- [the compound affects regulation of metabolic process] which results in increased abundance of Oleic Acid, in Serum (PMID 28923436)
- [the compound affects regulation of metabolic process] which results in increased abundance of Oxalic Acid, in Serum (PMID 28923436)
- [the compound affects regulation of metabolic process] which results in increased abundance of palmitoleic acid, in Serum (PMID 28923436)
- [the compound affects regulation of metabolic process] which results in increased abundance of Triglycerides, in Serum (PMID 28923436)
- the compound affects regulation of mitochondrial membrane potential, in Mitochondria, Muscle (PMID 6959560)
- the compound affects regulation of mitochondrial membrane potential, in Mitochondria, Liver (PMID 6959560)
- the compound inhibits the reaction [Corticosterone results in decreased regulation of organ growth], in Muscle, Skeletal (PMID 10197309)
- the compound inhibits the reaction [Cyclosporine results in decreased regulation of organ growth], in Pancreas (PMID 15001429)
- the compound inhibits the reaction [Tetrachlorodibenzodioxin results in decreased regulation of organ growth], in Testis (PMID 12355564)
- the compound inhibits the reaction [Tetrachlorodibenzodioxin results in decreased regulation of organ growth], in Epididymis (PMID 12355564)
- the compound inhibits the reaction [Tetrachlorodibenzodioxin results in decreased regulation of organ growth], in Seminal Vesicles (PMID 12355564)
- the compound inhibits the reaction [Tetrachlorodibenzodioxin results in decreased regulation of organ growth], in Prostate (PMID 12355564)
- the compound inhibits the reaction [Triiodothyronine, Reverse results in increased regulation of organ growth], in Heart (PMID 17198541)
- Acetylcysteine inhibits the reaction [[Doxorubicin results in increased response to oxidative stress] which results in decreased abundance of the compound], in Liver (PMID 21104935)
- [coenzyme Q10 co-treated with the compound] inhibits the reaction [Permethrin results in increased response to oxidative stress], in Central Nervous System (PMID 18692543)
- [Dimethylnitrosamine results in increased response to oxidative stress] which results in decreased abundance of the compound, in Liver (PMID 21114986)
- [Doxorubicin results in increased response to oxidative stress] which results in decreased abundance of the compound, in Liver (PMID 21104935)
- [the compound co-treated with Ascorbic Acid] inhibits the reaction [Streptozocin results in increased response to oxidative stress] (PMID 18549673)
- the compound inhibits the reaction [Cyclosporine results in increased response to oxidative stress], in Plasma (PMID 15001429)
- the compound inhibits the reaction [Nicotine results in increased response to oxidative stress], in Liver (PMID 10906423)
- the compound inhibits the reaction [Nicotine results in increased response to oxidative stress], in Lung (PMID 10906423)
- the compound inhibits the reaction [Nicotine results in increased response to oxidative stress], in Heart (PMID 10906423)
- the compound inhibits the reaction [Nicotine results in increased response to oxidative stress], in Brain (PMID 12948082)
- the compound inhibits the reaction [Nicotine results in increased response to oxidative stress], in Endothelial Cells (PMID 20722969)
- the compound inhibits the reaction [nonylphenol results in increased response to oxidative stress], in Testis, Microsomes (PMID 15282959)
- the compound inhibits the reaction [nonylphenol results in increased response to oxidative stress], in Testis, Mitochondria (PMID 15282959)
- the compound inhibits the reaction [Phenol results in increased response to oxidative stress], in Brain (PMID 20409856)
- the compound inhibits the reaction [Ritonavir results in increased response to oxidative stress], in Endothelial Cells (PMID 20722969)
- the compound inhibits the reaction [Saquinavir results in increased response to oxidative stress], in Endothelial Cells (PMID 20722969)
- the compound inhibits the reaction [Tetrachlorodibenzodioxin results in increased response to oxidative stress], in Testis (PMID 12355564)
- the compound inhibits the reaction [Tobacco Smoke Pollution results in increased response to oxidative stress], in Plasma (PMID 19263002)
- the compound inhibits the reaction [Tramadol results in increased response to oxidative stress], in Liver (PMID 31618080)
- the compound inhibits the reaction [Triiodothyronine, Reverse results in increased response to oxidative stress], in Heart (PMID 17198541)
- the compound results in decreased response to oxidative stress, in Kidney (PMID 10353404, 18799548)
- the compound results in decreased response to oxidative stress, in Plasma (PMID 17887953)
- the compound results in decreased response to oxidative stress, in Liver (PMID 20520981)
- the compound results in increased response to oxidative stress, in Muscle, Skeletal (PMID 12491823)
- [Ascorbic Acid co-treated with the compound] inhibits the reaction [Diethylhexyl Phthalate results in decreased spermatogenesis], in Testis (PMID 29663635, 29940330)
- the compound affects spermatogenesis, in Testis (PMID 9639044)
- the compound inhibits the reaction [acetamiprid results in decreased spermatogenesis], in Testis (PMID 28395332)
- the compound inhibits the reaction [Tetrachlorodibenzodioxin results in decreased spermatogenesis], in Testis (PMID 12355564)
- the compound inhibits the reaction [[Cadmium Chloride results in increased abundance of Cadmium] which results in decreased sperm motility], in Testis, Spermatozoa (PMID 33604374)
- the compound inhibits the reaction [Diethylhexyl Phthalate results in decreased succinate dehydrogenase activity], in Kidney, Mitochondria (PMID 35510228)
- Ginkgo biloba extract promotes the reaction [the compound inhibits the reaction [endotoxin, Escherichia coli results in decreased superoxide dismutase activity]], in Kidney (PMID 15669049)
- [the compound co-treated with Sodium Selenite] inhibits the reaction [Mercuric Chloride results in decreased superoxide dismutase activity], in Testis (PMID 23369933)
- the compound inhibits the reaction [Atrazine results in increased superoxide dismutase activity], in Erythrocytes (PMID 20136348)
- the compound inhibits the reaction [Carbofuran results in decreased superoxide dismutase activity], in Brain (PMID 24865641)
- the compound inhibits the reaction [Doxorubicin results in decreased superoxide dismutase activity], in Heart (PMID 38997059)
- the compound inhibits the reaction [endotoxin, Escherichia coli results in decreased superoxide dismutase activity], in Kidney (PMID 15669049)
- the compound inhibits the reaction [Food Additives results in decreased superoxide dismutase activity], in Kidney (PMID 16758767)
- the compound inhibits the reaction [Food Additives results in decreased superoxide dismutase activity], in Brain (PMID 16758767)
- the compound inhibits the reaction [Food Additives results in increased superoxide dismutase activity], in Liver (PMID 16758767)
- the compound inhibits the reaction [Mercuric Chloride results in decreased superoxide dismutase activity], in Testis (PMID 23369933)
- the compound inhibits the reaction [Petroleum results in decreased superoxide dismutase activity], in Brain (PMID 25046308)
- the compound inhibits the reaction [Petroleum results in decreased superoxide dismutase activity], in Testis (PMID 25046308)
- the compound inhibits the reaction [Petroleum results in decreased superoxide dismutase activity], in Spermatozoa (PMID 25046308)
- the compound inhibits the reaction [Thyroxine results in increased superoxide dismutase activity], in Heart (PMID 17447016)
- the compound promotes the reaction [Ginkgo biloba extract inhibits the reaction [endotoxin, Escherichia coli results in decreased superoxide dismutase activity]], in Kidney (PMID 15669049)
- Ascorbic Acid promotes the reaction [the compound inhibits the reaction [Diethylhexyl Phthalate results in decreased testosterone biosynthetic process]], in Testis (PMID 29663635)
- the compound inhibits the reaction [acetamiprid results in decreased testosterone biosynthetic process], in Plasma (PMID 28395332)
- the compound inhibits the reaction [Diethylhexyl Phthalate results in decreased testosterone biosynthetic process], in Testis (PMID 29663635)
- the compound inhibits the reaction [Petroleum results in decreased testosterone biosynthetic process], in Plasma (PMID 25046308)
- the compound promotes the reaction [Ascorbic Acid inhibits the reaction [Diethylhexyl Phthalate results in decreased testosterone biosynthetic process]], in Testis (PMID 29663635)
- the compound inhibits the reaction [[bisphenol S results in decreased testosterone secretion] which results in decreased secretion of Testosterone], in Leydig Cells (PMID 37357847)
- the compound inhibits the reaction [Paraquat results in decreased testosterone secretion], in Leydig Cells, Cells, Cultured (PMID 31610511)
- the compound inhibits the reaction [Xylenes results in decreased testosterone secretion], in Leydig Cells (PMID 33662507)
- [the compound co-treated with Methomyl] affects tricarboxylic acid metabolic process, in Urine (PMID 28425351)
- [[the compound co-treated with Methomyl] affects tricarboxylic acid metabolic process] which results in decreased abundance of tricarballylic acid, in Urine (PMID 28425351)
- [the compound co-treated with Ascorbic Acid co-treated with Quercetin] inhibits the reaction [Cadmium Chloride results in decreased urate biosynthetic process], in Urine (PMID 21284339)
- [the compound co-treated with Ascorbic Acid co-treated with Quercetin] inhibits the reaction [Cadmium Chloride results in increased urate biosynthetic process], in Serum (PMID 21284339)
- [the compound co-treated with Ascorbic Acid co-treated with Quercetin] inhibits the reaction [Cadmium Chloride affects urea metabolic process], in Serum (PMID 21284339)
- [the compound co-treated with Ascorbic Acid co-treated with Quercetin] inhibits the reaction [Cadmium Chloride affects urea metabolic process], in Urine (PMID 21284339)
- the compound inhibits the reaction [Diazinon inhibits the reaction [Acetylcholine results in increased vasodilation]], in Aorta (PMID 24392635)
- [the compound co-treated with Ascorbic Acid co-treated with Quercetin] inhibits the reaction [Cadmium Chloride results in decreased vitamin E biosynthetic process], in Kidney (PMID 21284339)
- [1,2,4-triazole analog affects vitamin E metabolic process] which results in decreased abundance of the compound, in Liver (PMID 30368973)
- [1,2,4-triazole analog affects vitamin E metabolic process] which results in increased abundance of the compound, in Serum (PMID 30368973)
- 2-hydroxy-4-methoxy benzoic acid inhibits the reaction [[Streptozocin affects vitamin E metabolic process] which results in increased abundance of the compound], in Plasma (PMID 23716880)
- [9,10-Dimethyl-1,2-benzanthracene affects vitamin E metabolic process] which results in decreased abundance of the compound, in Plasma (PMID 31476248, 33759307)
- [9,10-Dimethyl-1,2-benzanthracene affects vitamin E metabolic process] which results in decreased abundance of the compound, in Mammary Glands, Animal (PMID 31476248, 33759307)
- alpha-Tocopherol inhibits the reaction [[Camptothecin affects vitamin E metabolic process] which results in decreased abundance of the compound], in Heart (PMID 25304969)
- [Arsenic affects vitamin E metabolic process] which results in decreased abundance of the compound, in Liver (PMID 25062976)
- asiatic acid inhibits the reaction [[Streptozocin affects vitamin E metabolic process] which results in decreased abundance of the compound], in Plasma (PMID 26286522)
- betulin inhibits the reaction [[9,10-Dimethyl-1,2-benzanthracene affects vitamin E metabolic process] which results in decreased abundance of the compound], in Plasma (PMID 33759307)
- betulin inhibits the reaction [[9,10-Dimethyl-1,2-benzanthracene affects vitamin E metabolic process] which results in decreased abundance of the compound], in Mammary Glands, Animal (PMID 33759307)
- [[Cadmium Chloride results in increased abundance of Cadmium] which affects vitamin E metabolic process] which results in decreased abundance of the compound, in Plasma (PMID 26089033)
- [Camptothecin affects vitamin E metabolic process] which results in decreased abundance of the compound, in Heart (PMID 25304969)
- caryophyllene inhibits the reaction [[Isoproterenol affects vitamin E metabolic process] which results in decreased abundance of the compound], in Plasma (PMID 34816538)
- [Cisplatin affects vitamin E metabolic process] which results in decreased abundance of the compound, in Liver (PMID 30368973)
- corilagin inhibits the reaction [[Methylnitronitrosoguanidine results in increased vitamin E metabolic process] which results in decreased abundance of the compound], in Stomach (PMID 35103375)
- corilagin inhibits the reaction [[Methylnitronitrosoguanidine results in increased vitamin E metabolic process] which results in decreased abundance of the compound], in Liver (PMID 35103375)
- diallyl trisulfide inhibits the reaction [[Arsenic affects vitamin E metabolic process] which results in decreased abundance of the compound], in Liver (PMID 25062976)
- Glyburide inhibits the reaction [[Streptozocin affects vitamin E metabolic process] which results in decreased abundance of the compound], in Plasma (PMID 26286522, 33724628)
- Glyburide inhibits the reaction [[Streptozocin affects vitamin E metabolic process] which results in increased abundance of the compound], in Plasma (PMID 23716880)
- Grape Seed Proanthocyanidins inhibits the reaction [[[Cadmium Chloride results in increased abundance of Cadmium] which affects vitamin E metabolic process] which results in decreased abundance of the compound], in Plasma (PMID 26089033)
- [Isoproterenol affects vitamin E metabolic process] which results in decreased abundance of the compound, in Plasma (PMID 34816538)
- [Methylnitronitrosoguanidine results in increased vitamin E metabolic process] which results in decreased abundance of the compound, in Stomach (PMID 35103375)
- [Methylnitronitrosoguanidine results in increased vitamin E metabolic process] which results in decreased abundance of the compound, in Liver (PMID 35103375)
- piperlongumine inhibits the reaction [[Streptozocin affects vitamin E metabolic process] which results in decreased abundance of the compound], in Plasma (PMID 33724628)
- [Streptozocin affects vitamin E metabolic process] which results in decreased abundance of the compound, in Plasma (PMID 26286522, 33724628)
- [Streptozocin affects vitamin E metabolic process] which results in increased abundance of the compound, in Plasma (PMID 23716880)
- zingerone inhibits the reaction [[9,10-Dimethyl-1,2-benzanthracene affects vitamin E metabolic process] which results in decreased abundance of the compound], in Plasma (PMID 31476248)
- zingerone inhibits the reaction [[9,10-Dimethyl-1,2-benzanthracene affects vitamin E metabolic process] which results in decreased abundance of the compound], in Mammary Glands, Animal (PMID 31476248)

Compound: Vitamin E (MeSH D014810)
